Reaction: CO2 (MNXM13) + (9Z)-tricosene (MNXM39635) + NADP(+) (MNXM5) + H2O (WATER) = H(+) (MNXM1) + 15-tetracosenal (MNXM22837) + O2 (MNXM735438) + NADPH (MNXM738702)
Mass and charge balanced.

The same reaction in each source database:
- ModelSEED: NADPH + O2 + H+ + (15Z)-tetracos-15-enal = H2O + NADP + CO2 + (9Z)-tricos-9-ene

Names: 15-tetracosanal carbonylase; RXN-13288.c; RXN-13288.v
EC numbers: 4.1.99.-
Source identifiers: ModelSEED rxn23546, ModelSEED rxn23547
MetaNetX MNXR176658
